RHEA:64252: tetradecanoyl-CoA + glycine = N-tetradecanoylglycine + CoA + H(+)

Participants:
- tetradecanoyl-CoA [myristoyl-CoA(4−)]: CHEBI:57385; formula C35H58N7O17P3S, charge -4; SMILES CCCCCCCCCCCCCC(=O)SCCNC(=O)CCNC(=O)[C@H](O)C(C)(C)COP(=O)([O-])OP(=O)([O-])OC[C@H]1O[C@@H](n2cnc3c(N)ncnc32)[C@H](O)[C@@H]1OP(=O)([O-])[O-]
- glycine [glycine zwitterion]: CHEBI:57305; formula C2H5NO2, charge 0; SMILES [NH3+]CC(=O)[O-]
- N-tetradecanoylglycine [N-myristoylglycinate]: CHEBI:86500; formula C16H30NO3, charge -1; SMILES CCCCCCCCCCCCCC(=O)NCC(=O)[O-]
- CoA [coenzyme A(4−)]: CHEBI:57287; formula C21H32N7O16P3S, charge -4; SMILES CC(C)(COP(=O)([O-])OP(=O)([O-])OC[C@H]1O[C@@H](n2cnc3c(N)ncnc32)[C@H](O)[C@@H]1OP(=O)([O-])[O-])[C@@H](O)C(=O)NCCC(=O)NCCS
- H(+) [hydron]: CHEBI:15378; formula H, charge 1; SMILES [H+]
Reaction SMILES (left to right): CCCCCCCCCCCCCC(=O)SCCNC(=O)CCNC(=O)[C@H](O)C(C)(C)COP(=O)([O-])OP(=O)([O-])OC[C@H]1O[C@@H](N2C=NC3=C2N=CN=C3N)[C@H](O)[C@@H]1OP(=O)([O-])[O-].[NH3+]CC(=O)[O-]>>CCCCCCCCCCCCCC(=O)NCC(=O)[O-].CC(C)(COP(=O)([O-])OP(=O)([O-])OC[C@H]1O[C@@H](N2C=NC3=C2N=CN=C3N)[C@H](O)[C@@H]1OP(=O)([O-])[O-])[C@@H](O)C(=O)NCCC(=O)NCCS.[H+]
Status: approved, chemically balanced.
Gene Ontology function: GO:0047961 glycine N-acyltransferase activity
Specific form of: a fatty acyl-CoA + glycine = an N-(fatty acyl)-glycine + CoA + H(+) (RHEA:64244)

Enzymes curated in Swiss-Prot (1 proteins, 1 organisms):
- Homo sapiens (Human): GLYATL2, Glycine N-acyltransferase-like protein 2 (Q8WU03; experimental; PMID:20305126)

Literature: PMID:20305126
